Relations of Homo sapiens PIM3 in PhosphoSitePlus, through Pathway Commons

PIM3 controls phosphorylation of BAD [PMID 10558990, 10611223, 10976111, 11085518, 11577096, 11825565 and 73 more]; IRS1 [PMID 15364919, 16020478, 16914728, 17360977, 17709744, 18220336 and 27 more]; LDHA [PMID 21712546, 25159151, 27281782, 36239424]; MYC [PMID 20363803, 21712546, 22115753, 22496350, 23186163, 23312004 and 8 more]; PSMD2 [PMID 17323924, 19413330, 19664995, 19690332, 20068231, 21044959 and 15 more]; STAT5B [PMID 11046040, 11875080, 12901872, 17822672, 19923221, 22442148 and 2 more].